Possible Homo sapiens genes, matched automatically to the figure's text: ATF4, FTL, UBB, CPP
Possible Mus musculus genes, matched automatically to the figure's text: Meta, Atf4, Ubb

Caption: Genes are represented as nodes, biological relationships between two nodes as lines. The intensity of the node color indicates the degree of up- (red) or down- (green) regulation in CRI-G1-RS cells relative to CRI-G1-RR cells; gray node color indicates genes showing no differential expression between RR and RS cells, while white node color marks genes that were not present on the array. Protein complexes/gene groups are indicated by nodes with double outlines; color shading within such a node indicates that genes within the complex/gene group showed different expression changes. The analysis was performed on 3917 probes with FDR-adjusted p-value≤0.001, regardless of the fold change. When multiple probes were present for a single gene, the probe with the smallest p-value was used.
Paper: Molecular Basis for Vulnerability to Mitochondrial and Oxidative Stress in a Neuroendocrine CRI-G1 Cell Line. Natasha Chandiramani, et al. PLoS One. 2011;6(1):e14485. PMC3020905, F6
Pathway figure: Molecular Basis for Vulnerability to Mitochondrial and Oxidative Stress in a Neuroendocrine CRI-G1 Cell Line
